Vitamins and Cofactor Biosynthesis in Synechocystis sp. PCC 6803
Subsystem of iSynCJ816, a genome-scale metabolic model of Synechocystis sp. PCC 6803. It holds 3 reactions and 2 genes.
The model file names no subsystems; reactions are grouped by the subsystem or pathway that their identifiers have in BiGG, VMH, KEGG or MetaCyc, so a group may be only a fragment of its pathway.

1. Adenosylcobinamide-phosphate synthase (ADCPS2), EC 6.3.1.10
   Adenosyl-cobyric acid + D-1-Aminopropan-2-ol O-phosphate + ATP C10H12N5O13P3 => Adenosyl cobinamide phosphate + ADP C10H12N5O10P2 + H+ + Phosphate  (cytosol)
   Genes: SGL_RS12265
   Rhea 21896, 21898; KEGG R06529; MetaNetX MNXR95439

2. Adenosylcobinamide-phosphate synthase (ADCPS1), EC 6.3.1.10
   Adenosyl-cobyric acid + 1-Aminopropan-2-ol + ATP C10H12N5O13P3 => Adenosyl cobinamide + ADP C10H12N5O10P2 + H+ + Phosphate  (cytosol)
   Genes: SGL_RS12265
   KEGG R07302; MetaNetX MNXR95438

3. Phosphopantothenate-cysteine ligase (PPNCL), EC 6.3.2.5
   D-4'-Phosphopantothenate + CTP C9H12N3O14P3 + L-Cysteine => N-((R)-4-Phosphopantothenoyl)-L-cysteine + CDP C9H12N3O11P2 + H+ + Phosphate  (cytosol)
   Genes: coaBC [SGL_RS08945]
   MetaNetX MNXR103118